lysophosphatidic acid
Sus scrofa, Comparative Toxicogenomics Database, MeSH C032881

Effects on cell and tissue processes:
- [deoxynivalenol affects regulation of cellular metabolic process] which results in increased abundance of lysophosphatidic acid, in Intestinal Mucosa, Cell Line (PMID 35307453)
